4 reactions in ModelSEED biochemistry, ordered through shared intermediates.

1. rxn01469 | (+)-Bornyl-diphosphate lyase (decyclizing) | Geranyldiphosphate => (+)-Bornyl-diphosphate | EC 5.5.1.22, 5.5.1.8
2. rxn20208 | (-)-bornyl diphosphate hydrolase | H2O + (+)-Bornyl-diphosphate => PPi + (-)-Borneol | EC 3.1.3.-
3. rxn39372 | (-)-borneol:NAD+ oxidoreductase | NAD + (-)-Borneol <=> NADH + H+ + (-)-Camphor | EC 1.1.1.227; dG'0 2.2 +/- 0.4 kcal/mol (eQuilibrator)
4. rxn02111 | (-)-borneol:NAD+ oxidoreductase | NAD + Borneol <=> NADH + H+ + (-)-Camphor | EC 1.1.1.227; dG'0 2.2 +/- 0.4 kcal/mol (eQuilibrator)

The MetaCyc pathway above is (-)-camphor biosynthesis.
Classes: Camphor Biosynthesis; Monoterpenoid Biosynthesis; Terpenoid Biosynthesis; Secondary Metabolite Biosynthesis
Contains: bornyl diphosphate biosynthesis